Organism: Homo sapiens

Regulation collected from pathway and interaction resources:
AR (Androgen receptor) regulates transcription of [this gene product] [HTRIdb; PMID 20610535]

Intercellular roles and location: intracellular

Target: FTSJ1
Identifier: Q9UET6
Protein name: tRNA (cytidine(32)/guanosine(34)-2'-O)-methyltransferase